Curated chemical-gene interactions, Comparative Toxicogenomics Database
Organism: Cavia porcellus

Interactions in context:
- the compound binds to and results in increased activity of CHRM2 protein (PMID 15470232)

Compound: Pilocarpine (MeSH D010862)
